MNXR159803: reaction in the MetaNetX namespace

Reaction: beta-D-ribosylnicotinate (MNXM1102169) + H2O (WATER) = D-ribose (MNXM1108051) + nicotinamide (MNXM216)
Not balanced or not checked.

The same reaction in each source database:
- BiGG NRRH: H+ + Nicotinamide + D-Ribose = H2O H2O + Nicotinate D-ribonucleoside
